A compound

## Properties
* Formula: C29H40O6
* Exact mass: 484.2825
* Mol weight: 484.6243

## Classification
* Lipids > PK  Polyketides > PK13 Aromatic polyketides > PK1311 Benzopyranoids

The compound described above: Stigmatellin Y
KEGG compound C12150

## Cross-references
* PubChem: 14297
* ChEBI: 32157
* NIKKAJI: J2.781.093D
